Histone H3.1 (HIST1H3A, UniProt P68431)

Organism: Homo sapiens

Function:
Core component of nucleosome. Nucleosomes wrap and compact DNA into chromatin, limiting DNA accessibility to the cellular machineries which require DNA as a template. Histones thereby play a central role in transcription regulation, DNA repair, DNA replication and chromosomal stability. DNA accessibility is regulated via a complex set of post-translational modifications of histones, also called histone code, and nucleosome remodeling.